Curated chemical-gene interactions, Comparative Toxicogenomics Database
Organism: organism not stated

Interactions in context:
- the compound binds to and results in decreased activity of ADRA2A protein (PMID 14656453, 7753402)

Effects on cell and tissue processes:
- the compound inhibits the reaction [Guanfacine results in decreased chemical synaptic transmission], in Heart (PMID 3006469)
- the compound results in decreased vasoconstriction, in Heart, Blood Vessels (PMID 3768070)

Compound: Yohimbine (MeSH D015016)
